One subsystem of Bordbar2011_TissueSpecific-Adipocyte_MetabolicNetwork (BioModels MODEL1111070000), a genome-scale metabolic model of Homo sapiens: 1 reaction and 3 genes.

reaction | equation | compartment | EC | gene rule | PMID
triglycerol synthesis, endoplasmic reticulum, adipocyte | 0.001 1,2-Diacylglycerol, human adipocyte + 0.001 average fatty-acyl CoA, human adipocyte → CoA + 0.001 triglyceride, human adipoctye | cytoplasm | - | NM_032564.2 or NM_178176.2 or NM_012079.3 | -

Genes: NM_032564.2, NM_178176.2, NM_012079.3

Subsystem: Triacylglycerol Synthesis